Leukotriene-B(4) omega-hydroxylase 2 (gene CYP4F3, UniProt Q08477, HMDBP01014, locus 19p13.2); also called CYPIVF3, Cytochrome P450 4F3, Cytochrome P450-LTB-omega, Leukotriene-B(4) 20-monooxygenase 2

Organism: Homo sapiens
EC: 1.14.14.1, 1.14.14.79, 1.14.14.94
Location: Endoplasmic reticulum membrane; Single-pass membrane protein; Single-pass membrane protein; Microsome membrane
General function: Involved in monooxygenase activity
Specific function: Cytochromes P450 are a group of heme-thiolate monooxygenases. This enzyme requires molecular oxygen and NADPH for the omega-hydroxylation of LTB4, a potent chemoattractant for polymorphonuclear leukocytes.
Domains: p450 (PF00067)

Reactions
reaction R03866 (experimental data)
reaction R07041 (experimental data)

Pathways
Acetaminophen  Action Pathway (SMP00710); Acetylsalicylic Acid Action Pathway (SMP00083); Antipyrine Action Pathway (SMP00692); Antrafenine Action Pathway (SMP00693); Arachidonic Acid Metabolism (SMP00075); Arachidonic acid metabolism (map00590); Bromfenac Action Pathway (SMP00102); Carprofen Action Pathway (SMP00694); Celecoxib Action Pathway (SMP00096); Diclofenac Action Pathway (SMP00093); Diflunisal Action Pathway (SMP00289); Etodolac Action Pathway (SMP00084); Etoricoxib Action Pathway (SMP00695); Fenoprofen Action Pathway (SMP00696); Flurbiprofen Action Pathway (SMP00697); Ibuprofen Action Pathway (SMP00086); Indomethacin Action Pathway (SMP00104); Ketoprofen Action Pathway (SMP00085); Ketorolac Action Pathway (SMP00098); leukotriene B4 degradation; Leukotriene C4 Synthesis Deficiency (SMP00353); Lornoxicam Action Pathway (SMP00700); Lumiracoxib Action Pathway (SMP00699); Magnesium salicylate Action Pathway (SMP00698); Mefenamic Acid Action Pathway (SMP00109); Meloxicam Action Pathway (SMP00106); Nabumetone Action Pathway (SMP00114); Naproxen Action Pathway (SMP00120); Nepafenac Action Pathway (SMP00702); Oxaprozin Action Pathway (SMP00113); Phenylbutazone Action Pathway (SMP00701); Piroxicam Action Pathway (SMP00077); Rofecoxib Action Pathway (SMP00087); Salicylate-sodium Action Pathway (SMP00708); Salicylic Acid Action Pathway (SMP00709); Salsalate Action Pathway (SMP00707); Sulindac Action Pathway (SMP00094); Suprofen Action Pathway (SMP00101); Tenoxicam Action Pathway (SMP00706); Tiaprofenic Acid Action Pathway (SMP00705); Tolmetin Action Pathway (SMP00704); Trisalicylate-choline Action Pathway (SMP00703); Valdecoxib Action Pathway (SMP00116)

Associated metabolites
Leukotriene B4; 20-Hydroxy-leukotriene B4; 20-Hydroxyeicosatetraenoic acid; Arachidonic acid; Heme; NADP; NADPH; Oxygen; Water; 12-Keto-tetrahydro-leukotriene B4; 12(S)-Leukotriene B4; Carbon monoxide; 18-Hydroxyarachidonic acid; Hydrogen Ion

Gene Ontology
Biological process: xenobiotic metabolic process; leukotriene B4 catabolic process
Cellular component: integral to membrane; endoplasmic reticulum membrane
Function: ion binding; cation binding; metal ion binding; binding; catalytic activity; transition metal ion binding; oxidoreductase activity; electron carrier activity; iron ion binding; monooxygenase activity; heme binding
Molecular function: electron carrier activity; iron ion binding; monooxygenase activity; heme binding; leukotriene-B4 20-monooxygenase activity; alpha-tocopherol omega-hydroxylase activity
Process: metabolic process; oxidation reduction

References
PMID 8486631, PMID 9539102